CTP biosynthesis via salvage pathway in Dictyostelium discoideum (Social amoeba)

Class: Pyrimidine metabolism

Sub-pathway: CTP from cytidine
Step 1 of 3: Uridine-cytidine kinase A, gene udkA, UniProt Q55EL3, EC 2.7.1.48
  uridine + ATP = UMP + ADP + H(+) [RHEA:16825]
  cytidine + ATP = CMP + ADP + H(+) [RHEA:24674]
Step 1 of 3: Uridine-cytidine kinase B, gene udkB, UniProt Q8T154, EC 2.7.1.48
  uridine + ATP = UMP + ADP + H(+) [RHEA:16825]
  cytidine + ATP = CMP + ADP + H(+) [RHEA:24674]
Step 1 of 3: Uridine-cytidine kinase C, gene udkC, UniProt Q54R62, EC 2.7.1.48
  uridine + ATP = UMP + ADP + H(+) [RHEA:16825]
  cytidine + ATP = CMP + ADP + H(+) [RHEA:24674]
Step 1 of 3: Uridine-cytidine kinase D, gene udkD, UniProt Q9GNF0, EC 2.7.1.48
  uridine + ATP = UMP + ADP + H(+) [RHEA:16825]
  cytidine + ATP = CMP + ADP + H(+) [RHEA:24674]
  Function: Catalyzes the conversion of uridine into uridine monophosphate and cytidine into cytidine monophosphate in the pyrimidine salvage pathway.
